# (-)-5-epieremophilene synthase
KEGG ortholog K23173
Symbol: STPS
EC: 4.2.3.199

## Reactions catalysed
* trans,trans-Farnesyl diphosphate <=> (-)-5-Epieremophilene + Diphosphate (R12261)

## Functional classification
* KEGG Orthology (KO) > Not Included in Pathway or Brite > Unclassified: metabolism > Enzymes with EC numbers
* Enzymes > 4. Lyases > 4.2  Carbon-oxygen lyases > 4.2.3  Acting on phosphates > 4.2.3.199  (-)-5-epieremophilene synthase

## References
* Fang X et al. Identification of a Novel (-)-5-Epieremophilene Synthase from Salvia miltiorrhiza via Transcriptome Mining. Front Plant Sci 8:627 (2017) doi:10.3389/fpls.2017.00627
